Fluorodeoxyglucose F18
Rattus norvegicus, Comparative Toxicogenomics Database, MeSH D019788

Effects on cell and tissue processes:
- [Dronabinol affects glucose import] which results in decreased uptake of Fluorodeoxyglucose F18, in Cerebellar Cortex (PMID 28219717)
- [Dronabinol affects glucose import] which results in increased uptake of Fluorodeoxyglucose F18, in Hypothalamus (PMID 28219717)
